MNXR119727: reaction in the MetaNetX namespace

Reaction: (3S)-beta-arginine (MNXM147634) = L-arginine (MNXM739527)
Mass and charge balanced.
EC numbers: 5.4.3; 5.4.3.-

The same reaction in each source database:
- MetaCyc RXN-15939: L-arginine => (3S)-beta-arginine
- ModelSEED rxn46285: L-Arginine = (3S)-5-{[amino(iminio)methyl]amino}-3-ammoniopentanoate
